Pathway figure: Helicobacter pylori mediated downregulation of B7-H2 on gastric epithelial cell inhibits Th17 cell development and facilitates bacterial persistence
Paper: Immune evasion strategies used by Helicobacter pylori. Taslima T Lina, et al. World J Gastroenterol. 2014 Sep 28;20(36):12753-12766. PMC4177461, Figure 2
Text mining of the figure suggests these Homo sapiens genes: MTOR, ICOS, CD4

Caption: Helicobacter pylori mediated downregulation of B7-H2 on gastric epithelial cell inhibits Th17 cell development and facilitates bacterial persistence. Helicobacter pylori T4SS interacts with host receptor integrin α5β1 and translocate effector protein CagA. CagA activates mTOR/p70 S6 kinase pathway and downregulates T cell co-stimulatory molecule B7-H2 expression on GEC. Decreased B7-H2/ICOS signaling further inhibits Th17 cell development from naïve CD4+ T cells and Th17 cell mediated bacterial clearance.
